# (2E)-fatty aldehydes

SwissLipids class SLM:000508824.
Parent class: Fatty aldehydes
Formula: C3H3OR
SMILES: [*]\C=C\C=O
ChEBI: CHEBI:84588
Lipid structures in the class: 6